MNXR189452: fructose 5-dehydrogenase

Reaction: a ubiquinone + keto-D-fructose = a ubiquinol + 5-dehydro-D-fructose
Not balanced or not checked.
Compounds:
- a ubiquinone (MNXM1088977; rheaP:9565)
- keto-D-fructose (MNXM1363863; chebi:48095), C6H12O6, charge 0, SMILES O=C(CO)[C@@H](O)[C@H](O)[C@H](O)CO
- a ubiquinol (MNXM1088978; rheaP:9566)
- 5-dehydro-D-fructose (MNXM855; chebi:17011), C6H10O6, charge 0, SMILES O=C(CO)[C@@H](O)[C@H](O)C(=O)CO
EC numbers: 1.1.5.14 (fructose 5-dehydrogenase)

The same reaction in each source database:
- Rhea 22304: keto-D-fructose + a ubiquinone = 5-dehydro-D-fructose + a ubiquinol
